EC 4.2.3.47: beta-farnesene synthase (BRENDA)
Reaction: (2E,6E)-farnesyl diphosphate = (E)-beta-farnesene + diphosphate
Class: Lyases > Carbon-oxygen lyases > Acting on phosphates
Synonyms: (E)-beta-farnesene synthase, acyclic sesquiterpene synthase, betaFS1, betaFS2, CJFS, farnesene synthase, Os08g07100, sesquiterpene synthase, terpene synthase, terpene synthase 10, terpene synthase 10-B73, terpene synthase 10-per, terpene synthase T0, terpene synthase TPS10, TPS10, TPS10-dip, TPS5
KEGG pathways: Biosynthesis of secondary metabolites; Sesquiterpenoid and triterpenoid biosynthesis
MetaCyc pathways: farnesene biosynthesis

Maruyama, T.; Ito, M.; Honda, G. Molecular cloning, functional expression and characterization of (E)-beta farnesene synthase from Citrus junos (2001), Biol. Pharm. Bull., 24, 1171-1175.
Organisms: Citrus junos
Protein: Q94JS8
Substrates and products: (2E,6E)-farnesyl diphosphate -> (E)-beta-farnesene + diphosphate
Source tissue: leaf
Subunits: x * 62000, SDS-PAGE; x * 63800, calculated from sequence
Molecular weight: 62000 Da (x * 62000, SDS-PAGE); 63800 Da (x * 63800, calculated from sequence)
Names used: (E)-beta-farnesene synthase; acyclic sesquiterpene synthase; CJFS

Zhao, B.; Lei, L.; Vassylyev, D.G.; Lin, X.; Cane, D.E.; Kelly, S.L.; Yuan, H.; Lamb, D.C.; Waterman, M.R. Crystal structure of albaflavenone monooxygenase containing a moonlighting terpene synthase active site (2009), J. Biol. Chem., 284, 36711-36719.
Organisms: Streptomyces coelicolor, Streptomyces coelicolor A3(2)
Substrates and products: (2E,6E)-farnesyl diphosphate -> (E)-beta-farnesene + diphosphate [Streptomyces coelicolor, Streptomyces coelicolor A3(2)]; farnesyl diphosphate -> (E)-beta-farnesene + diphosphate (product: 61% (E)-beta-farnesene, by-products: (3E,6E)-alpha-farnesene (26%), (3Z,6E)-alpha-farnesene (6.8%), neroliol (4.9%), and farnesol (1.8%)) [Streptomyces coelicolor, Streptomyces coelicolor A3(2)]; CYP170A1 posseses two distinct active sites that catalyze two very different and probably unrelated biochemical activities: beta-farnesene synthase and albaflavenone synthase (monooxygenase activity) [Streptomyces coelicolor, Streptomyces coelicolor A3(2)]
Metals and ions: Ca2+ (strict requirement for a divalent cation cofactor, highest activity being observed in the presence of Mg2+ or Ca2+. Mn2+ shows relatively high activity at lower concentration, reaching 50% of the maximum synthase activity observed with Mg2+ as cofactor) [Streptomyces coelicolor]; Mg2+ (strict requirement for a divalent cation cofactor, highest activity being observed in the presence of Mg2+ or Ca2+. Mn2+ shows relatively high activity at lower concentration, reaching 50% of the maximum synthase activity observed with Mg2+ as cofactor) [Streptomyces coelicolor]; Mn2+ (strict requirement for a divalent cation cofactor, highest activity being observed in the presence of Mg2+ or Ca2+. Mn2+ shows relatively high activity at lower concentration, reaching 50% of the maximum synthase activity observed with Mg2+ as cofactor) [Streptomyces coelicolor]
Inhibitors (-): epi-isozizaene (about 3-fold decreases in kcat for both farnesene synthase activity and P450 monooxygenase activity when the two substrates are present at the same time) [Streptomyces coelicolor]
KM: 0.0168 mM for (2E,6E)-farnesyl diphosphate (pH 5.5, in the presence of Mg2+) [Streptomyces coelicolor]
kcat: 0.019 s-1 for (2E,6E)-farnesyl diphosphate (pH 5.5, in the presence of Mg2+) [Streptomyces coelicolor]
Function: metabolism (bifunctional enzyme: containing albaflavenone synthase activity (CYP170A1)) [Streptomyces coelicolor]
pH optimum: 5.5 (maximum between pH 5.5 and 6.5 (farnesene synthase activity)) [Streptomyces coelicolor]
pH range: 4-7 (pH 4.0: about 25% of maximal activity, pH 7.0: about 40% of maximal activity) [Streptomyces coelicolor]
pH stability: 6.5-9 (partially denatured below pH 6.5 and above pH 9.0. At pH 5.5, all of the P450 form of CYP170A1 is converted to the P420 form, which is consistent with the absence of residual monooxygenase activity at this pH. Monooxygenase activity declines at the lower pH, which favors sesquiterpene synthase activity) [Streptomyces coelicolor]
Names used: farnesene synthase [Streptomyces coelicolor]; sesquiterpene synthase [Streptomyces coelicolor]; terpene synthase [Streptomyces coelicolor]

Picaud, S.; Brodelius, M.; Brodelius, P.E. Expression, purification and characterization of recombinant (E)-beta-farnesene synthase from Artemisia annua (2005), Phytochemistry, 66, 961-967.
Organisms: Artemisia annua
Protein: CASC125 (Q9FXY7)
Substrates and products: (2E,6E)-farnesyl diphosphate -> (E)-beta-farnesene + diphosphate; geranyl diphosphate is not a substrate for the recombinant enzyme
Metals and ions: Co2+ (the enzyme exhibits substantial activity in the presence of Mg2+, Mn2+ or Co2+. Maximal activity with Mg2+ below 0.01 mM); Mg2+ (the enzyme exhibits substantial activity in the presence of Mg2+, Mn2+ or Co2+. Maximal activity with Mg2+ at 5 mM); Mn2+ (the enzyme exhibits substantial activity in the presence of Mg2+, Mn2+ or Co2+. Maximal activity with Mg2+ at 0.5 mM); no activity when Zn2+, Ni2+ or Cu2+ is used as divalent metal ion
Inhibitors (-): Cu2+ (no activity when Zn2+, Ni2+ or Cu2+ is used as divalent metal ion); Mn2+ (above 0.02 mM); Ni2+ (no activity when Zn2+, Ni2+ or Cu2+ is used as divalent metal ion); Zn2+ (no activity when Zn2+, Ni2+ or Cu2+ is used as divalent metal ion)
KM: 0.0021 mM for (2E,6E)-farnesyl diphosphate
kcat: 0.0095 s-1 for (2E,6E)-farnesyl diphosphate
kcat/KM: 4.5 mM-1 s-1 for (2E,6E)-farnesyl diphosphate
Source tissue: leaf
Subunits: x * 66900, calculated from sequence
Molecular weight: 66900 Da (x * 66900, calculated from sequence)
pH optimum: 6.5-7
pI: 5.03 (calculated from sequence)
Cloning: expression in Escherichia coli
Names used: (E)-beta-farnesene synthase

K๖llner, T.G.; Gershenzon, J.; Degenhardt, J. Molecular and biochemical evolution of maize terpene synthase 10, an enzyme of indirect defense (2009), Phytochemistry, 70, 1139-1145.
Organisms: Zea diploperennis, Zea mays, Zea perennis
Protein: C7E5V9 [Zea diploperennis]; C7E5V7, C7E5V8, TPS10 (Q2NM15) (C7E5V7: subsp. mexicana; C7E5V8: subsp. huehuetenangensis) [Zea mays]; C7E5W0 [Zea perennis]
Natural substrates and products: (2E,6E)-farnesyl diphosphate -> (E)-beta-farnesene + diphosphate (maize plants attacked by lepidopteran larvae emit a volatile mixture that consists mostly of the sesquiterpene olefins, (E)-alpha-bergamotene and (E)-beta-farnesene. These volatiles are produced by the herbivore-induced terpene synthase TPS10 and attract natural enemies to the damaged plants. The TPS10 products (E)-alpha-bergamotene and (E)-beta-farnesene are consistently induced by herbivory, indicating that release of TPS10 volatiles is a defense trait conserved among maize and its wild relatives) [Zea mays, Zea diploperennis, Zea perennis]
Substrates and products: (2E,6E)-farnesyl diphosphate -> (E)-beta-farnesene + diphosphate [Zea mays, Zea diploperennis, Zea perennis]
Function: physiological function (maize plants attacked by lepidopteran larvae emit a volatile mixture that consists mostly of the sesquiterpene olefins, (E)-alpha-bergamotene and (E)-beta-farnesene. These volatiles are produced by the herbivore-induced terpene synthase TPS10 and attract natural enemies to the damaged plants. The TPS10 products (E)-alpha-bergamotene and (E)-beta-farnesene are consistently induced by herbivory, indicating that release of TPS10 volatiles is a defense trait conserved among maize and its wild relatives) [Zea mays, Zea diploperennis, Zea perennis]
Expression: up-regulated (induced by herbivory) [Zea mays, Zea diploperennis, Zea perennis]
Variants: generation the two cross-convergent mutants, TPS10-B73 L356F and TPS10-dip F356L, by site-directed mutagenesis. The mutated enzymes are heterologously expressed, purified and assayed with the substrate (E,E)-farnesyl diphosphate. The mutant enzyme TPS10-B73 L356F produces less cyclic compounds than the wild type TPS10-B73 and has a product spectrum nearly identical to that of the wild type allele TPS10-dip which contains a phenylalanine at position 356. Conversely, the mutation of phenylalanine 356 to leucine in TPS10-dip results in a product profile dominated by (E)-alpha-bergamotene that is very similar to that of TPS10-B73. These results demonstrate that phenylalanine at position 356 is responsible for the decreased production of cyclic compounds in TPS10-dip and TPS10-per [Zea mays, Zea diploperennis, Zea perennis]
Cloning: expressed in Escherichia coli [Zea mays, Zea diploperennis, Zea perennis]
Names used: terpene synthase 10 [Zea mays, Zea diploperennis, Zea perennis]; terpene synthase 10-B73 [Zea mays]; terpene synthase 10-per [Zea perennis]; TPS10 [Zea mays, Zea diploperennis, Zea perennis]; TPS10-dip [Zea diploperennis]

Schnee, C.; K๖llner, T.G.; Held, M.; Turlings, T.C.; Gershenzon, J.; Degenhardt, J. The products of a single maize sesquiterpene synthase form a volatile defense signal that attracts natural enemies of maize herbivores (2006), Proc. Natl. Acad. Sci. USA, 103, 1129-1134.
Organisms: Zea mays
Protein: TPS10 (Q2NM15)
Natural substrates and products: (2E,6E)-farnesyl diphosphate -> (E)-beta-farnesene + diphosphate
Function: physiological function (the enzyme forms the herbivore-induced sesquiterpene volatiles of maize. Females of the parasitoid Cotesia marginiventris learn to exploit the TPS10 sesquiterpenes to locate their lepidopteran hosts after prior exposure to these volatiles in association with hosts. Thus the sesquiterpenes produced by TPS10 can provide a volatile signal for the indirect defense of the plant against herbivore attack)
Expression: up-regulated (the gene is expressed in response to herbivore attack and is regulated at the transcript level)
Cloning: expression in Arabidopsis thaliana
Names used: terpene synthase T0; terpene synthase TPS10

Koepke, D.; Beyaert, I.; Gershenzon, J.; Hilker, M.; Schmidt, A. Species-specific responses of pine sesquiterpene synthases to sawfly oviposition (2010), Phytochemistry, 71, 909-917.
Organisms: Pinus sylvestris
Protein: TPS5 (D7PCH9) (isoform TPS5)
Substrates and products: (2E,6E)-farnesyl diphosphate -> (E)-beta-farnesene + diphosphate (product: single product); no substrate: geranyl diphosphate, geranyl geranyl diphosphate
Expression: transcript of TPS5 does not show any significant increase with Diprion pini or Neodiprion sertifer oviposition
Cloning: expression in Escherichia coli
Names used: TPS5

Zhuang, X.; Koellner, T.G.; Zhao, N.; Li, G.; Jiang, Y.; Zhu, L.; Ma, J.; Degenhardt, J.; Chen, F. Dynamic evolution of herbivore-induced sesquiterpene biosynthesis in Sorghum and related grass crops (2012), Plant J., 69, 70-80.
Organisms: Oryza sativa
Protein: Q0J7R9
Substrates and products: (2E,6E)-farnesyl diphosphate -> (E)-beta-farnesene + diphosphate (product: products of Oryza sativa Os08g07100 gene product are 2.5% 7-epi-sesquithujene, 5.7% (E)-alpha-bergamotene, 5.7% sesquiabinene A, 11.9% (E)-beta-farnesene, 1.5% gamma-curcumene, 30.1% zingiberene, 12.3% beta-bisabolene, 19.1% beta-sesquiphellandrene, 11.2% (E)-gamma-bisabolene)
Variants: L405V (products are 1.9% 7-epi-sesquithujene, 8.1% (E)-alpha-bergamotene, 8.9% sesquiabinene A, 23.9% (E)-beta-farnesene, 0% gamma-curcumene, 9.7% zingiberene, 12.0% beta-bisabolene, 26.6% beta-sesquiphellandrene, 8.9% (E)-gamma-bisabolene); L405V/Y373S (products are 1.2% 7-epi-sesquithujene, 23.6% (E)-alpha-bergamotene, 17.7% sesquiabinene A, 53.0% (E)-beta-farnesene, 0% gamma-curcumene, 0.6% zingiberene, 1.3% beta-bisabolene, 2.6% beta-sesquiphellandrene, 0% (E)-gamma-bisabolene); Y373S (products are 7.6% 7-epi-sesquithujene, 24.8% (E)-alpha-bergamotene, 18.2% sesquiabinene A, 38.5% (E)-beta-farnesene, 0% gamma-curcumene, 4.7% zingiberene, 2.5% beta-bisabolene, 3.7% beta-sesquiphellandrene, 0% (E)-gamma-bisabolene)
Names used: Os08g07100

Yu, X.; Jones, H.D.; Ma, Y.; Wang, G.; Xu, Z.; Zhang, B.; Zhang, Y.; Ren, G.; Pickett, J.A.; Xia, L. (E)-beta-farnesene synthase genes affect aphid (Myzus persicae) infestation in tobacco (Nicotiana tabacum) (2012), Funct. Integr. Genomics, 12, 207-213.
Organisms: Artemisia annua
Protein: betaFS2 (E7BTW7), E7BTW8
Subunits: x * 67800, calculated; x * 68000, calculated
Molecular weight: 67800 Da (x * 67800, calculated); 68000 Da (x * 68000, calculated)
pI: 5.2 (calculated)
Application: agriculture (overexpression of isoforms of betaFS1 or betaFS2 in tobacco plants results in the emission of (E)-beta-farnesene ranging from 1.55 to 4.65 ng/day/g fresh tissues. The transgenic tobacco plants are able to repel peach aphids (Myzus persicae), but not as strongly as expected. Transgenic lines exhibit strong and statistically significant attraction to lacewings (Chrysopa septempunctata) thus minimizing aphid infestation)
Names used: betaFS1; betaFS2

Faraldos, J.A.; Gonzalez, V.; Li, A.; Yu, F.; Koeksal, M.; Christianson, D.W.; Allemann, R.K. Probing the mechanism of 1,4-conjugate elimination reactions catalyzed by terpene synthases (2012), J. Am. Chem. Soc., 134, 20844-20848.
Organisms: Mentha x piperita
Substrates and products: (2E,6E)-farnesyl diphosphate -> (E)-beta-farnesene + diphosphate; (2Z,6E)-2-fluorofarnesyl diphosphate -> (E)-beta-2-fluorofarnesene + diphosphate; (3RS)-trans-nerolidyl diphosphate -> (E)-beta-farnesene + diphosphate; stepwise reaction mechanism through enzyme-bound allylic cationic intermediates. The elimination reaction can proceed via the enzyme-bound intermediate trans-nerolidyl diphosphate
Inhibitors (-): (2E,6E)-2-fluorofarnesyl diphosphate (competitive); 15-fluorofarnesyl diphosphate; 15-trifluorofarnesyl diphosphate
Ki: 0.0013 mM for (2E,6E)-2-fluorofarnesyl diphosphate (pH not specified in the publication, temperature not specified in the publication); 0.0016 mM for 15-trifluorofarnesyl diphosphate (pH not specified in the publication, temperature not specified in the publication); 0.0023 mM for 15-fluorofarnesyl diphosphate (pH not specified in the publication, temperature not specified in the publication)
KM: 0.016 mM for (2Z,6E)-2-fluorofarnesyl diphosphate (pH not specified in the publication, temperature not specified in the publication); 0.018 mM for (2E,6E)-farnesyl diphosphate (pH not specified in the publication, temperature not specified in the publication); 0.025 mM for (3RS)-trans-nerolidyl diphosphate (pH not specified in the publication, temperature not specified in the publication)
kcat: 0.02 s-1 for (2Z,6E)-2-fluorofarnesyl diphosphate (pH not specified in the publication, temperature not specified in the publication); 0.023 s-1 for (3RS)-trans-nerolidyl diphosphate (pH not specified in the publication, temperature not specified in the publication); 0.028 s-1 for (2E,6E)-farnesyl diphosphate (pH not specified in the publication, temperature not specified in the publication)
Cloning: expression in Escherichia coli

Su, S.; Liu, X.; Pan, G.; Hou, X.; Zhang, H.; Yuan, Y. In vitro characterization of a (E)-beta-farnesene synthase from Matricaria recutita L. and its up-regulation by methyl jasmonate (2015), Gene, 571, 58-64 .
Organisms: Matricaria chamomilla var. recutita
Protein: A0A0A0V4W7
Natural substrates and products: (2E,6E)-farnesyl diphosphate -> (E)-beta-farnesene + diphosphate
Expression: up-regulated (methyl jasmonate significantly enhances the transcriptional level of the enzyme gene)
Source tissue: disk floret (lowest expression); leaf (highest expression); ray floret; stem
Subunits: x * 67000, SDS-PAGE
Cloning: expressed in Escherichia coli BL21 (DE3) and Rosetta (DE3) cells
Names used: (E)-alpha-farnesene synthase; betaFS

Wang, G.P.; Yu, X.D.; Fan, J.; Wang, C.S.; Xia, L.Q. Expressing an (E)-beta-farnesene synthase in the chloroplast of tobacco affects the preference of green peach aphid and its parasitoid (2015), J. Integr. Plant Biol., 57, 770-782 .
Organisms: Artemisia annua
Natural substrates and products: (2E,6E)-farnesyl diphosphate -> (E)-beta-farnesene + diphosphate
Function: physiological function (transgenic tobacco plants expressing the enzyme can repel aphids and attract their natural enemies)
Cloning: expressed in Nicotiana tabacum chloroplasts
Names used: (E)-beta-farnesene synthase; betaFS1; EbetaF synthase

Wang, X.; Gao, Y.; Chen, Z.; Li, J.; Huang, J.; Cao, J.; Cui, M.; Ban, L. (E)-beta-farnesene synthase gene affects aphid behavior in transgenic Medicago sativa (2019), Pest Manag. Sci., 75, 622-631 .
Organisms: Artemisia annua
Natural substrates and products: (2E,6E)-farnesyl diphosphate -> (E)-beta-farnesene + diphosphate
Subunits: x * 78000, SDS-PAGE
Cloning: expressed in plasma membrane and nucleus of the leaf of Medicago sativa
Names used: EbetaF; EbetaF synthase